phosphatidylcholine biosynthesis IV

Organisms with evidence: Arabidopsis thaliana, Daucus carota, Olea europaea
Source: PlantCyc 17.0

Identifier: PWY4FS-4
Pathway class: Phosphatidylcholine Biosynthesis
Part of: superpathway of phospholipid biosynthesis II (plants)
References: PMID 7998981, 16666464, 16666397, 438165, 10858449

Summary:
Phosphatidylcholine is one of the major constituents of membrane phospholipids (see superpathway of phospholipid biosynthesis II (plants)). The phosphatidylcholine biosynthetic pathways vary among different organisms. There are at least four alternative routes have been reported in plants. Two additional routes were reported in animals[PMID 438165] and bacteria[PMID 10858449]. 1) The Kennedy pathway (phosphatidylcholine biosynthesis I) depends on choline kinase and on the availability of choline. 2) The second pathway (phosphatidylcholine biosynthesis II) depends on three consecutive N-methylation steps that are carried out on phospho-bases, phosphoethanolamine, phospho-N-methylethanolamine, and phospho-N-dimethylethanolamine. 3) The third pathway (phosphatidylcholine biosynthesis IV) depends on an initial N-methylation with phospho-base phosphoethanolamine, and followed by two downstream N-methylations on phosphatidyl-bases, phosphatidyl-N-methylethanolamine and phosphatidyl-N-dimethylethanolamine. In plants, phosphatidyl-N-methylethanolamine is believed to be derived from CDP-methylethanolamine, whereas in animals, it is a direct methylation product from phosphatidylethanolamine[PMID 438165]. 4) The forth pathway (depicted here) depends on two N-methylations with phospho-base phosphoethanolamine and phospho-N-methylethanolamine, followed by a downstream N-methylation on phosphatidyl-base phosphatidyl-N-dimethylethanolamine. Radio tracer experiments with crude cell extracts suggested such a pathway in carrot[PMID 16666464] and in olive[PMID 7998981].

Steps:
1. S-adenosyl-L-methionine + O-phosphoethanolamine => H+ + S-adenosyl-L-homocysteine + N-methylethanolamine phosphate (EC 2.1.1.103; 2.1.1.103-RXN)
   enzyme: phosphoethanolamine N-methyltransferase [Spinacia oleracea], encoded by PEAMT
   enzyme: phosphoethanolamine N-methyltransferase [Daucus carota], gene not recorded; evidence: PMID 16666464. Note: N-methyltransferase activities with phosphoethanolamine, phospho-N-methylethanolamine, and phospho-N-dimethylethanolamine were detected in crude extracts of carrot. Their relative reaction rates were estimated as approximately 100:42:31, respectively. However, using crude extracts, it was not clear whether all three methylation activities came from one enzyme or multiple enzymes. In Arabidopsis and spinach, it has been reported that all three methylation activities were found in a single enzyme[PMID 10799484, 11115895].
   enzyme: phosphoethanolamine N-methyltransferase [Glycine max], gene not recorded
   enzyme: phosphoethanolamine N-methyltransferase [Arabidopsis thaliana], encoded by AT3G18000
2. S-adenosyl-L-methionine + N-methylethanolamine phosphate => H+ + N-dimethylethanolamine phosphate + S-adenosyl-L-homocysteine (EC 2.1.1.103; RXN-5642)
   enzyme: phosphoethanolamine N-methyltransferase [Spinacia oleracea], encoded by PEAMT
   enzyme: N-methylphosphoethanolamine N-methyltransferase [Daucus carota], gene not recorded; evidence: PMID 16666464. Note: N-methyltransferase activities with phosphoethanolamine, phospho-N-methylethanolamine, and phospho-N-dimethylethanolamine were detected in crude extracts of carrot. Their relative reaction rates were estimated as approximately 100:42:31, respectively. However, using crude extracts, it was not clear whether all three methylation activities came from one enzyme or multiple enzymes. In Arabidopsis and spinach, it has been reported that all three methylation activities were found in a single enzyme[PMID 10799484, 11115895].
   enzyme: phosphoethanolamine N-methyltransferase [Arabidopsis thaliana], encoded by AT3G18000
3. H+ + N-dimethylethanolamine phosphate + CTP => CDP-N-dimethylethanolamine + pyrophosphate (EC 2.7.7; RXN4FS-3)
   enzyme: N-dimethylphosphoethanolamine cytidylyltransferase [Daucus carota], gene not recorded; evidence: PMID 16666464. Note: cytidylyltransferase activities with cholinephosphate, N-methylphosphoethanolamine and N-dimethylphosphoethanolamine were detected in crude extracts of carrot. The activity towards cholinephosphate was found the highest.
4. CDP-N-dimethylethanolamine + a 1,2-diacyl-sn-glycerol => a phosphatidyl-N-dimethylethanolamine + CMP + H+ (EC 2.7.8; RXN4FS-4)
   no enzyme is linked to this step in the database
5. S-adenosyl-L-methionine + a phosphatidyl-N-dimethylethanolamine => a phosphatidylcholine + S-adenosyl-L-homocysteine + H+ (EC 2.1.1.71; RXN4FS-2)
   enzyme: phosphatidyl-N-dimethylethanolamine N-methyltransferase [Glycine max], gene not recorded; evidence: PMID 16666464. Note: N-methyltransferase activities with phosphatidyl-N-methylethanolamine and phosphatidyl-N-dimethylethanolamine were detected in crude extracts of Lemna, soybean and carrot. In none of the plants, there was detectable activity towards phosphatidylethanolamine. Using crude extracts, it was not clear whether the two methylation activities came from one enzyme or multiple enzymes.
   enzyme: phosphatidyl-N-dimethylethanolamine N-methyltransferase [Daucus carota], gene not recorded; evidence: PMID 16666464. Note: N-methyltransferase activities with phosphatidyl-N-methylethanolamine and phosphatidyl-N-dimethylethanolamine were detected in crude extracts of Lemna, soybean and carrot. In none of the plants, there was detectable activity towards phosphatidylethanolamine. Using crude extracts, it was not clear whether the two methylation activities came from one enzyme or multiple enzymes.
   enzyme: phosphatidyl-N-dimethylethanolamine N-methyltransferase [Arabidopsis thaliana], encoded by PLMT (AT1G80860)

Genes (3): PEAMT, AT3G18000, PLMT
